Pathway: lipid IV(A) biosynthesis
Organism: Bordetella bronchiseptica (strain ATCC BAA-588 / NCTC 13252 / RB50) (Alcaligenes bronchisepticus)

Class: Glycolipid biosynthesis

Sub-pathway: lipid IV(A) from (3R)-3-hydroxytetradecanoyl-[acyl-carrier-protein] and UDP-N-acetyl-alpha-D-glucosamine
Step 2 of 6: UDP-3-O-acyl-N-acetylglucosamine deacetylase, gene lpxC (BB4192), UniProt Q7WFS8, EC 3.5.1.108
  a UDP-3-O-[(3R)-3-hydroxyacyl]-N-acetyl-alpha-D-glucosamine + H2O = a UDP-3-O-[(3R)-3-hydroxyacyl]-alpha-D-glucosamine + acetate [RHEA:67816]
  Cofactors: Zn(2+)
  Evidence for the pathway: by sequence model
Step 4 of 6: UDP-2,3-diacylglucosamine hydrolase, gene lpxH (BB1732), UniProt Q7WLL3, EC 3.6.1.54
  UDP-2-N,3-O-bis[(3R)-3-hydroxytetradecanoyl]-alpha-D-glucosamine + H2O = 2-N,3-O-bis[(3R)-3-hydroxytetradecanoyl]-alpha-D-glucosaminyl 1-phosphate + UMP + 2 H(+) [RHEA:25213]
  Cofactors: Mn(2+)
  Location: Cell inner membrane; Peripheral membrane protein; Cytoplasmic side
  Function: Hydrolyzes the pyrophosphate bond of UDP-2,3-diacylglucosamine to yield 2,3-diacylglucosamine 1-phosphate (lipid X) and UMP by catalyzing the attack of water at the alpha-P atom. Involved in the biosynthesis of lipid A, a phosphorylated glycolipid that anchors the lipopolysaccharide to the outer membrane of the cell.
  Evidence for the pathway: by sequence model
Step 6 of 6: Tetraacyldisaccharide 4'-kinase, gene lpxK (BB2008), UniProt Q7WKU5, EC 2.7.1.130
  a lipid A disaccharide + ATP = a lipid IVA + ADP + H(+) [RHEA:67840]
  Evidence for the pathway: by sequence model
